Pathway figure: LEARNING CYCLIC SIGNALING PATHWAY STRUCTURES WHILE MINIMIZING DATA REQUIREMENTS
Paper: LEARNING CYCLIC SIGNALING PATHWAY STRUCTURES WHILE MINIMIZING DATA REQUIREMENTS. K. SACHS, et al. Pac Symp Biocomput. :63-74. PMC4230695, Figure 1

Caption: Each node represents the active “on state” of the protein. Stars indicate phosphatases acting on the target molecules. Perturbations in the form of small molecule inhibitors are available for Mek, Akt, Pi3k, IGFR and mTor. The simulated data mimics these inhibitors by blocking enzyme activity.
